A compound

[Properties]
  Formula: C5H6O2SR2

[Reactions]
  Very-long-chain acyl-[acyl-carrier protein] + Malonyl-[acyl-carrier protein] <=> this compound + CO2 + Acyl-carrier protein (R13262, EC 2.3.1.293)
  Very-long-chain (3R)-3-hydroxyacyl-[acyl-carrier protein] + NADP+ <=> this compound + NADPH + H+ (R13263, EC 1.1.1.-)

[Pathways]
  Mycolic acid biosynthesis (map00074)
  Metabolic pathways (map01100)
  Biosynthesis of secondary metabolites (map01110)

[Modules]
  Meromycolic acid biosynthesis, initiation and elongation FAS II (KasA) (M00885)
  Meromycolic acid biosynthesis, initiation and elongation FAS II (KasA and KasB) (M00886)

Name of this compound: Very-long-chain 3-oxoacyl-[acyl-carrier protein]
KEGG compound C22862
Also called: Very-long-chain 3-oxoacyl-[acp]

[Comment]
  Generic compound in reaction hierarchy
  S-R = acyl-carrier protein

[Cross-references]
  PubChem: 497620214
